Reaction: NADH (MNXM10) + glycolaldehyde (MNXM734590) = ethylene glycol + NAD(+) (MNXM8)
Not balanced or not checked.
Compounds:
- NADH (MNXM10; chebi:57945), C21H27N7O14P2, charge -2, SMILES NC(=O)C1=CN([C@@H]2O[C@H](COP(=O)([O-])OP(=O)([O-])OC[C@H]3O[C@@H](N4C=NC5=C4N=CN=C5N)[C@H](O)[C@@H]3O)[C@@H](O)[C@H]2O)C=CC1
- glycolaldehyde (MNXM734590; chebi:17071), C2H4O2, charge 0, SMILES O=CCO
- ethylene glycol (named as in the source reaction)
- NAD(+) (MNXM8; chebi:57540), C21H26N7O14P2, charge -1, SMILES NC(=O)C1=CC=C[N+]([C@@H]2O[C@H](COP(=O)([O-])OP(=O)([O-])OC[C@H]3O[C@@H](N4C=NC5=C4N=CN=C5N)[C@H](O)[C@@H]3O)[C@@H](O)[C@H]2O)=C1

The same reaction in each source database:
- KEGG: Ethylene glycol + NAD+ <=> Glycolaldehyde + NADH + H+
- MetaCyc: ethylene glycol + NAD+ <=> glycolaldehyde + NADH + H+
- Rhea: ethylene glycol + NAD(+) = glycolaldehyde + NADH + H(+)
- SABIO-RK: NAD+ + Glycol = NADH + H+ + Glycolaldehyde
- ModelSEED: NAD + 1,2-Ethanediol = NADH + H+ + Glycolaldehyde
- VMH: h + Nicotinamide adenine dinucleotide - reduced + glycolaldehyde => Nicotinamide adenine dinucleotide + 1,2-Ethanediol

Names: 1,2-ethanediol:NAD+ oxidoreductase; 1,2-Ethanediol:NAD+ oxidoreductase; Glycol:NAD+ oxidoreductase; R01781; alcohol dehydrogenase; L-iditol 2-dehydrogenase; alcohol dehydrogenase (NADP(+)); glycerol dehydrogenase; lactaldehyde reductase
EC numbers: 1.1.1.-; 1.1.1.1 (alcohol dehydrogenase); 1.1.1.14 (L-iditol 2-dehydrogenase); 1.1.1.2 (alcohol dehydrogenase (NADP(+))); 1.1.1.6 (glycerol dehydrogenase); 1.1.1.77 (lactaldehyde reductase)
Source identifiers: KEGG R01781, MetaCyc GLYCOLALDREDUCT-RXN, MetaCyc RXN-14023, Rhea 27630, SABIO-RK 1874, ModelSEED rxn01305, VMH LCAR2
MetaNetX MNXR195659
